Pathway figure: Androgen signaling pathway in granulosa cells of the primordial follicle
Paper: Transcripts Encoding the Androgen Receptor and IGF-Related Molecules Are Differently Expressed in Human Granulosa Cells From Primordial and Primary Follicles. Line L. Steffensen, et al. Front Cell Dev Biol. 2018;6:85. PMC6095988, Figure 2
Candidate Homo sapiens genes, from OCR of the figure and alias matching: AR, SHBG, SRC, NCOA1, CALR, TAF2, SRY, SMAD3, TBP

Caption: Enrichments analysis and IPA® pathways highlighting trends in granulosa cells from primordial and primary follicles, respectively. Pathway analysis (IPA®) of the “Androgen Signaling” pathway in granulosa cells of the primordial follicle. Color intensities are based on FPKM values where high significance is most intensive in color (red).
